Reaction: NAD+ + GAPDH <-> Enzyme-NAD complex (SABIO-RK)

Escherichia coli: glyceraldehyde-3-phosphate dehydrogenase (phosphorylating) (EC 1.2.1.12), gapA (P0A9B2). Source: Engineered glycolytic glyceraldehyde-3-phosphate dehydrogenase binds the anti conformation of NAD+ nicotinamide but does not experience A-specific hydride transfer (PMID 10190977).
  - NAD+ + GAPDH => Enzyme-NAD complex; Kd(NAD+) 3.2e-07 ± 7e-08 M
  - NAD+ + GAPDH => Enzyme-NAD complex; Kd(NAD+) 5.8e-06 ± 6e-07 M
  - GAPDH + NAD+ => Enzyme-NAD complex; Kd(NAD+) 1.6e-06 ± 2e-07 M
  - GAPDH + NAD+ => Enzyme-NAD complex; Kd(NAD+) 4.2e-06 ± 4e-07 M
  - GAPDH + NAD+ => Enzyme-NAD complex; Kd(NAD+) 0.000109 ± 2.4e-05 M